(2R,3E)-phycoerythrobilin (cpd35177) in ModelSEED biochemistry

formula C33H36N4O6, charge -2, mass 584.671; SMILES C=CC1=C(C)[C@@H](CC2=N/C(=C\c3[nH]c(/C=C4\NC(=O)[C@H](C)\C4=C/C)c(C)c3CCC(=O)[O-])C(CCC(=O)[O-])=C2C)NC1=O; InChIKey IGJXAXFFKKRFKU-NDGVYKEISA-L

Synonyms: (3E)-phycoerythrobilin

MetaCyc CPD-17223

Formed in:
- Alpha-R-phycocyanin-V-PUB <=> L-Cysteine-Desulfurases + (2R,3E)-phycoerythrobilin (rxn40865, EC 4.4.1.33)
- alpha-C-phycoerythrins-PEB84 <=> L-Cysteine-Desulfurases + (2R,3E)-phycoerythrobilin (rxn42970)
- (3Z)-Phycoerythrobilin <=> (2R,3E)-phycoerythrobilin (rxn46726)
- beta-C-phycoerythrins-PEB84 <=> L-Cysteine-Desulfurases + (2R,3E)-phycoerythrobilin (rxn47313)
- a [C-phycoerythrin beta-subunit]-Cys48/Cys59-phycoerythrobilin <=> L-Cysteine-Desulfurases + (2R,3E)-phycoerythrobilin (rxn57580)